Relations of Homo sapiens CARNMT1 in PathBank, through Pathway Commons
Pathway Commons derived these pairs by rule from the database's reactions. Any PMIDs belong to those reactions, and may not test the pair.

CARNMT1 catalyses a step that follows the step catalysed by GAMT; GNMT; MAT2A [PMID 9175157, 10514445, 10644686, 12163696, 23705015, 24137022 and 1 more]; MAT2B [PMID 9175157, 10514445, 10644686, 12163696, 23705015, 24137022 and 1 more].
CARNMT1 catalyses a step that precedes the step catalysed by AHCY [PMID 9586999, 12590576, 15024124, 23705015, 24137022, 26001783]; GAMT; GNMT.